Network: HSV VP16 to Oct-1-mediated transcription
KEGG network element N00588, Homo sapiens
Type: Pathogen

[Definition]
(VP16+HCF+POU2F1) => (ICP0,ICP4,ICP22,ICP27,ICP47)

[Steps]
1) (VP16+HCF+POU2F1) (UL48+(HCFC1, HCFC2)+POU2F1) induces expression of (ICP0,ICP4,ICP22,ICP27,ICP47) (ICP0, ICP4, US1, UL54, US12).

[Perturbants]
* K19444 (VP16)  UL48; Simplexvirus tegument protein VP16
* K19436 (ICP27)  ICP0; Simplexvirus E3 ubiquitin-protein ligase ICP0
* K19445 (ICP47)  ICP4; Simplexvirus major viral transcription factor ICP4
* K19441 ()  US1; Simplexvirus transcriptional regulator ICP22
* K19443 ()  UL54; Simplexvirus mRNA export factor
* K19446 ()  US12; HSV1 ICP47 protein

[Genes]
* HCFC1; host cell factor C1 (GeneID 3054)
* HCFC2; host cell factor C2 (GeneID 29915)
* POU2F1; POU class 2 homeobox 1 (GeneID 5451)

[Network maps]
* Herpes simplex virus 1 (HSV-1) (nt06168)

[Pathways]
* Herpes simplex virus 1 infection (hsa05168)

[Diseases]
* Herpes simplex virus infection (H00365)

[References]
* Wysocka J and Herr W. The herpes simplex virus VP16-induced complex: the makings of a regulatory switch. Trends Biochem Sci 28:294-304 (2003) doi:10.1016/S0968-0004(03)00088-4
* LaBoissiere S and O'Hare P. Analysis of HCF, the cellular cofactor of VP16, in herpes simplex virus-infected cells. J Virol 74:99-109 (2000) doi:10.1128/jvi.74.1.99-109.2000
* Pesola JM et al. Herpes simplex virus 1 immediate-early and early gene expression during reactivation from latency under conditions that prevent infectious virus production. J Virol 79:14516-25 (2005) doi:10.1128/JVI.79.23.14516-14525.2005
